TRAF6
Organism: Homo sapiens
Identifier: Q9Y4K3
Protein name: TNF receptor-associated factor 6

Regulation collected from pathway and interaction resources:
- TRAF6 (TNF receptor-associated factor 6) activates TRAF6 [BioGRID, DIP, HINT, HPRD, HuRI, InnateDB, IntAct, Lit-BM-17, NetPath, SIGNOR; PMID 20512936, 21185369, 24586659, 28884970, 30929559, 36310378, 19465916, 11463333, 12060722, 15125833, 15383523, 16079148, 18617513, 19675569, 25340740, 25527291, 25642822, 26385923, 27791197, 27918549, 28244869, 29176576, 34490261, 37085671, 8837778, 9718306, 21988832, 22493164, 25416956, 27107012, 32296183, 16378096, 19549727, 22643835, 22924441, 25425640, 27501752, 28214532, 10094049, 10465784, 10747026, 11406619, 11809792, 12242293, 14743216, 15836773, 16196101, 18382763, 18768464, 18922473, 19843958, 21305609, 9275204, 17135271, 18758450]
- IRAK1 (Interleukin-1 receptor-associated kinase 1) activates TRAF6 [BioGRID, Cui2007, ELM, HINT, HPRD, InnateDB, IntAct, KEGG-MEDICUS, LMPID, Lit-BM-17, NetPath, PhosphoPoint, SIGNOR, SPIKE, Wang; PMID 11518704, 18056395, 18234474, 20043910, 35926385, 8837778, 12140561, 10383454, 10920205, 11259596, 11960013, 12242293, 15894263, 16024789, 16951367, 17785432, 18347055, 19716405, 21220427, 22033459, 22447928, 26752465, 9374458, 10346818, 17197697, 11287640, 11397809, 12496252, 12566447, 14625308, 17785851, 19166926, 23244239, 23381138, 24434549, 24735611, 10747026, 17145710]
- TGFBR2 (TGF-beta receptor type-2) activates TRAF6 [ACSN, NetPath; PMID 11133108, 12809600, 14557817, 15548370, 16474430, 17934056, 18758450, 18922473, 19010789, 19920116, 20519943, 21900405, 22710166, 22943793, 11013220, 12154066, 12717440, 12724770, 12767520, 15265520, 17673906, 19050695, 19109155, 19114990, 20060931, 20644162, 21278795, 21614932, 22703233, 23331499, 24132110, 24336330, 26192618, 7594497, 9865696]
- MAP3K7 (Mitogen-activated protein kinase kinase kinase 7) acts on TRAF6 [BioGRID, HINT, HPRD, InnateDB, IntAct, Lit-BM-17, NetPath, PhosphoPoint, SPIKE, Wang; PMID 28024152, 31885808, 10094049, 12496252, 16543409, 19521662, 19675569, 19820695, 27249171, 18758450, 10882101, 10921914, 11259596, 11809792, 12609980, 14633987, 16517750, 19232515, 11518704, 12242293, 19112497, 19843958, 21822258, 22643835, 22851693, 22924441, 24434549, 25963657, 26038599, 27501752, 18922473, 17145710, 21245467]
- UBE2N (Ubiquitin-conjugating enzyme E2 N) activates (majority of sources) or inhibits TRAF6 [BioGRID, DIP, HINT, HPRD, InnateDB, IntAct, Lit-BM-17, Macrophage, SPIKE, Wang; PMID 17327397, 29432170, 31074699, 19465916, 11057907, 15147900, 15327770, 17709375, 18617513, 18710948, 21113135, 23885119, 24610907, 27695001, 27918549, 28244869, 29537486, 30979779, 31578830, 31638574, 34490261, 34799425, 19549727, 25548215, 27173435, 27791197, 1551980, 18981220, 21872579]
- TAB2 (TGF-beta-activated kinase 1 and MAP3K7-binding protein 2) activates TRAF6 [BioGRID, CancerCellMap, HINT, HPRD, InnateDB, IntAct, KEGG, Lit-BM-17, NetPath, SPIKE, Wang; PMID 17720800, 10882101, 11259596, 11518704, 11809792, 12609980, 14633987, 15327770, 18180283, 18299187, 19675569, 12242293, 21988832, 12496252, 19112497, 22924441, 24061540, 24735611, 15836773, 17145710]
- TGFBR1 (TGF-beta receptor type-1) activates TRAF6 [ACSN, HINT, HPRD, NetPath, SIGNOR, SignaLink3; PMID 11133108, 12809600, 14557817, 15548370, 16474430, 17934056, 18758450, 18922473, 19010789, 19920116, 20519943, 21900405, 22710166, 22943793, 25622187, 23331499]
- TGFB1 (Transforming growth factor beta-1 proprotein) activates TRAF6 [ACSN, Wang; PMID 11133108, 12809600, 14557817, 15548370, 16474430, 17934056, 18758450, 18922473, 19010789, 19920116, 20519943, 21900405, 22710166, 22943793]
- TNFAIP3 (Tumor necrosis factor alpha-induced protein 3) inhibits TRAF6 [BioGRID, Cui2007, HINT, HPRD, InnateDB, Lit-BM-17, SIGNOR, SPIKE, Wang; PMID 31625129, 11463333, 15334086, 17703191, 18164316, 18239685, 20622874, 28244869, 9928991, 21220427, 23018911, 23105109, 23737552, 17145710]
- TICAM1 (TIR domain-containing adapter molecule 1) activates TRAF6 [BioGRID, HINT, HPRD, InnateDB, KEGG-MEDICUS, Lit-BM-17, Macrophage, SPIKE, Wang; PMID 15474016, 14530355, 14982987, 19795416, 20047764, 24812060, 14739303, 16281057, 25736436, 14751757, 15932500, 16410796]
- UBE2V1 (Ubiquitin-conjugating enzyme E2 variant 1) activates (majority of sources) or inhibits TRAF6 [HINT, Macrophage, SIGNOR, Wang; PMID 11057907, 15125833, 15327770, 17135271, 18710948, 19675569, 19713527, 20501938, 23885119, 24610907, 29537486, 1551980]
- IRAK2 (Interleukin-1 receptor-associated kinase-like 2) activates TRAF6 [BioGRID, HINT, HPRD, InnateDB, IntAct, Lit-BM-17, NetPath, PhosphoPoint, SPIKE, Wang; PMID 17878161, 26250868, 33799071, 10383454, 12659850, 21903422, 33961781, 9374458, 24973222, 21988832, 17145710]
- SQSTM1 (Sequestosome-1) activates TRAF6 [BioGRID, HINT, HPRD, InnateDB, IntAct, NetPath, SPIKE, Wang; PMID 27458013, 27681126, 10747026, 15870274, 16874300, 17389358, 18382763, 11244088, 16079148, 16189514]
- TNFRSF11A (Tumor necrosis factor receptor superfamily member 11A) activates TRAF6 [BioGRID, ELM, HINT, HPRD, InnateDB, MPPI, NetPath, SPIKE, Wang; PMID 11809792, 12140561, 10025951, 10075662, 11406619, 9685412, 9852070, 10635328, 17544369, 17145710]
- TRAF3IP2 (E3 ubiquitin ligase TRAF3IP2) activates TRAF6 [BioGRID, HINT, HPRD, InnateDB, IntAct, KEGG, Lit-BM-17, SPIKE; PMID 19825828, 12459498, 21516116, 25416956, 17277779, 21822258, 22851696, 23737552, 25202827, 16189514]
- IL1R1 (Interleukin-1 receptor type 1) activates TRAF6 [Cui2007, HINT, InnateDB, NetPath, SPIKE, Wang; PMID 12242293, 12609980, 16286016, 16286467, 16354686, 15866876, 17145710]
- RIPK2 (Receptor-interacting serine/threonine-protein kinase 2) acts on TRAF6 [BioGRID, HINT, HPRD, InnateDB, Macrophage, PhosphoPoint, SPIKE, Wang; PMID 18329614, 15691841, 16824733, 9642260, 17947236, 8837778, 16189514]
- CYLD (Ubiquitin carboxyl-terminal hydrolase CYLD) inhibits (majority of sources) or activates TRAF6 [BioGRID, CancerCellMap, HINT, HPRD, InnateDB, KEGG, NetPath, SIGNOR, SPIKE, Wang; PMID 29933112, 12917691, 18382763, 20622874, 16230348, 12917689]
- MAP3K14 (Mitogen-activated protein kinase kinase kinase 14) acts on TRAF6 [CancerCellMap, HINT, HPRD, InnateDB, Lit-BM-17, NetPath, PhosphoPoint, SPIKE; PMID 9275204, 10921914, 11278268, 16286467, 25241761, 16189514]
- MAP3K3 (Mitogen-activated protein kinase kinase kinase 3) acts on TRAF6 [BioGRID, HPRD, InnateDB, Lit-BM-17, NetPath, PhosphoPoint, Wang; PMID 14661019, 17197697, 19843958, 19903815, 25241761]
- SRC (Proto-oncogene tyrosine-protein kinase Src) activates TRAF6 [HINT, HPRD, InnateDB, NetPath, PhosphoPoint, SIGNOR, SPIKE; PMID 10635328, 11418661, 22447928, 37977223, 16189514]
- IRAK3 (Interleukin-1 receptor-associated kinase 3) activates TRAF6 [HINT, HPRD, HuRI, InnateDB, IntAct, PhosphoPoint, SPIKE, Wang; PMID 10383454, 21098228, 32296183, 17145710]
- NASP (Nuclear autoantigenic sperm protein) inhibits TRAF6 [BioGRID, SIGNOR, SPIKE; PMID 36012669, 29733298, 17145710, 17353931]
- NUMBL (Numb-like protein) inhibits TRAF6 [BioGRID, HINT, Lit-BM-17, Wang; PMID 28974699, 20079715, 21988832, 22593207]
- PELI3 (E3 ubiquitin-protein ligase pellino homolog 3) inhibits TRAF6 [HINT, HPRD, SIGNOR, SPIKE; PMID 12874243, 23042151, 25526310, 17145710]
- TIRAP (Toll/interleukin-1 receptor domain-containing adapter protein) activates TRAF6 [BioGRID, HINT, HPRD, InnateDB, Macrophage, Wang; PMID 15247281, 24084649, 19592497, 21873236]
- IRAK4 (Interleukin-1 receptor-associated kinase 4) activates TRAF6 [Cui2007, HPRD, InnateDB, KEGG, KEGG-MEDICUS, Macrophage, NetPath, PhosphoPoint, SPIKE, Wang; PMID 11960013, 12496252, 16189514]
- MAP3K5 (Mitogen-activated protein kinase kinase kinase 5) acts on TRAF6 [BioGRID, HINT, HPRD, InnateDB, PhosphoPoint, Wang; PMID 36645975, 10523862, 10921914]
- MYD88 (Myeloid differentiation primary response protein MyD88) activates TRAF6 [BioGRID, Cui2007, InnateDB, SIGNOR, Wang; PMID 23831471, 16517750, 28404732]
- OTUB1 (Ubiquitin thioesterase OTUB1) inhibits TRAF6 [HINT, SPIKE; PMID 20622874, 34591986, 19996094]
- RIPK1 (Receptor-interacting serine/threonine-protein kinase 1) activates (majority of sources) or inhibits TRAF6 [Cui2007, HINT, KEGG, SIGNOR, Wang; PMID 36604411, 37085671, 20404851]
- SYK (Tyrosine-protein kinase SYK) acts on TRAF6 [BioGRID, HPRD, InnateDB, PhosphoPoint, SPIKE; PMID 11418661, 23962979, 16189514]
- TDP2 (Tyrosyl-DNA phosphodiesterase 2) activates TRAF6 [HPRD, InnateDB, SIGNOR, SPIKE; PMID 10764746, 21980489, 16189514]
- TICAM2 (TIR domain-containing adapter molecule 2) activates TRAF6 [HINT, HPRD, InnateDB, SPIKE, Wang; PMID 12721283, 24812060, 17145710]
- ATM (Serine-protein kinase ATM) activates TRAF6 [SPIKE; PMID 20932475, 21872579]
- FHL2 (Four and a half LIM domains protein 2) inhibits TRAF6 [HPRD, NetPath, Wang; PMID 16184196, 18768464]
- IL1RL1 (Interleukin-1 receptor-like 1) activates TRAF6 [SIGNOR, SPIKE; PMID 16286016, 17145710]
- OTUB2 (Ubiquitin thioesterase OTUB2) inhibits TRAF6 [HuRI, Lit-BM-17, SPIKE; PMID 19996094, 23105109]
- PRKCZ (Protein kinase C zeta type) acts on TRAF6 [HPRD, InnateDB, NetPath, PhosphoPoint, SPIKE, Wang; PMID 10747026, 16189514]
- PSEN1 (Presenilin-1) inhibits TRAF6 [BioGRID, InnateDB, Wang; PMID 19012753, 18996842]
- RPS6KA3 (Ribosomal protein S6 kinase alpha-3) activates TRAF6 [REACH, RLIMS-P, SIGNOR, Sparser; PMID 29563609, 30140268]
- SOCS3 (Suppressor of cytokine signaling 3) inhibits TRAF6 [InnateDB, SPIKE; PMID 16543409, 18055217]
- STRADB (STE20-related kinase adapter protein beta) acts on TRAF6 [HPRD, InnateDB, PhosphoPoint, SPIKE; PMID 12048196, 16189514]
- STUB1 (E3 ubiquitin-protein ligase CHIP) inhibits TRAF6 [HINT, SIGNOR; PMID 21911421, 24578159]
- TLR3 (Toll-like receptor 3) activates TRAF6 [HINT, HPRD, InnateDB, Wang; PMID 12609980, 16115877]
- ABL1 (Tyrosine-protein kinase ABL1) acts on TRAF6 [HPRD, PhosphoPoint; PMID 10635328]
- AMBRA1 (Activating molecule in BECN1-regulated autophagy protein 1) activates TRAF6 [KEGG, SIGNOR; PMID 23524951]
- BIRC6+RPS27A complex activates TRAF6 [SIGNOR; PMID 34199813]
- BIRC6+UBA52 complex activates TRAF6 [SIGNOR; PMID 34199813]
- BIRC6+UBB complex activates TRAF6 [SIGNOR; PMID 34199813]
- BIRC6+UBC complex activates TRAF6 [SIGNOR; PMID 34199813]
- GSK3B (Glycogen synthase kinase-3 beta) inhibits TRAF6 [PhosphoSite, REACH, SIGNOR; PMID 30806153]
- INPP5D (Phosphatidylinositol 3,4,5-trisphosphate 5-phosphatase 1) inhibits TRAF6 [InnateDB, SIGNOR; PMID 24817116]
- IRF8 (Interferon regulatory factor 8) activates TRAF6 [HPRD, InnateDB, Wang; PMID 16484229]
- MAP2K1 (Dual specificity mitogen-activated protein kinase kinase 1) acts on TRAF6 [HPRD, PhosphoPoint; PMID 16313339]
- MAP2K6 (Dual specificity mitogen-activated protein kinase kinase 6) acts on TRAF6 [HPRD, PhosphoPoint; PMID 16313339]
- MAP2K7 (Dual specificity mitogen-activated protein kinase kinase 7) acts on TRAF6 [HPRD, PhosphoPoint; PMID 16313339]
- MAP3K8 (Mitogen-activated protein kinase kinase kinase 8) acts on TRAF6 [HPRD, PhosphoPoint; PMID 15670770]
- MAST2 (Microtubule-associated serine/threonine-protein kinase 2) inhibits TRAF6 [HPRD, PhosphoPoint, Wang; PMID 15308666]
- NLRX1 (NLR family member X1) inhibits TRAF6 [InnateDB, SIGNOR; PMID 21703539]
- NOTCH2 (Neurogenic locus notch homolog protein 2) inhibits TRAF6 [SIGNOR; PMID 31699119]
- RPS27A+UBE2A complex activates TRAF6 [SIGNOR; PMID 34199813]
- RPS27A+UBE2B complex activates TRAF6 [SIGNOR; PMID 34199813]
- RPS27A+UBE2C complex activates TRAF6 [SIGNOR; PMID 34199813]
- RPS27A+UBE2D1 complex activates TRAF6 [SIGNOR; PMID 34199813]
- RPS27A+UBE2D2 complex activates TRAF6 [SIGNOR; PMID 34199813]
- RPS27A+UBE2D3 complex activates TRAF6 [SIGNOR; PMID 34199813]
- RPS27A+UBE2D4 complex activates TRAF6 [SIGNOR; PMID 34199813]
- RPS27A+UBE2E1 complex activates TRAF6 [SIGNOR; PMID 34199813]
- RPS27A+UBE2E2 complex activates TRAF6 [SIGNOR; PMID 34199813]
- RPS27A+UBE2E3 complex activates TRAF6 [SIGNOR; PMID 34199813]
- RPS27A+UBE2G1 complex activates TRAF6 [SIGNOR; PMID 34199813]
- RPS27A+UBE2G2 complex activates TRAF6 [SIGNOR; PMID 34199813]
- RPS27A+UBE2H complex activates TRAF6 [SIGNOR; PMID 34199813]
- RPS27A+UBE2I complex activates TRAF6 [SIGNOR; PMID 34199813]
- RPS27A+UBE2J1 complex activates TRAF6 [SIGNOR; PMID 34199813]
- RPS27A+UBE2J2 complex activates TRAF6 [SIGNOR; PMID 34199813]
- RPS27A+UBE2K complex activates TRAF6 [SIGNOR; PMID 34199813]
- RPS27A+UBE2L3 complex activates TRAF6 [SIGNOR; PMID 34199813]
- RPS27A+UBE2L5 complex activates TRAF6 [SIGNOR; PMID 34199813]
- RPS27A+UBE2L6 complex activates TRAF6 [SIGNOR; PMID 34199813]
- RPS27A+UBE2M complex activates TRAF6 [SIGNOR; PMID 34199813]
- RPS27A+UBE2N complex activates TRAF6 [SIGNOR; PMID 34199813]
- RPS27A+UBE2NL complex activates TRAF6 [SIGNOR; PMID 34199813]
- RPS27A+UBE2Q1 complex activates TRAF6 [SIGNOR; PMID 34199813]
- RPS27A+UBE2Q2 complex activates TRAF6 [SIGNOR; PMID 34199813]
- RPS27A+UBE2R2 complex activates TRAF6 [SIGNOR; PMID 34199813]
- RPS27A+UBE2S complex activates TRAF6 [SIGNOR; PMID 34199813]
- RPS27A+UBE2T complex activates TRAF6 [SIGNOR; PMID 34199813]
- RPS27A+UBE2U complex activates TRAF6 [SIGNOR; PMID 34199813]
- RPS27A+UBE2V1 complex activates TRAF6 [SIGNOR; PMID 34199813]
- RPS27A+UBE2V2 complex activates TRAF6 [SIGNOR; PMID 34199813]
- RPS27A+UBE2W complex activates TRAF6 [SIGNOR; PMID 34199813]
- RPS27A+UBE2Z complex activates TRAF6 [SIGNOR; PMID 34199813]
- SUMO1 (Small ubiquitin-related modifier 1) activates TRAF6 [InnateDB, SPIKE; PMID 18093978]
- TNFSF11 (Tumor necrosis factor ligand superfamily member 11) activates TRAF6 [HPRD, Wang; PMID 10635328]
- TOLLIP (Toll-interacting protein) activates TRAF6 [InnateDB, Wang; PMID 19716405]
- TRIM23 (E3 ubiquitin-protein ligase TRIM23) activates TRAF6 [SIGNOR; PMID 19176615]
- TRIM38 (E3 ubiquitin-protein ligase TRIM38) inhibits TRAF6 [SIGNOR; PMID 22323536]
- UBA52+UBE2A complex activates TRAF6 [SIGNOR; PMID 34199813]
- UBA52+UBE2B complex activates TRAF6 [SIGNOR; PMID 34199813]
- UBA52+UBE2C complex activates TRAF6 [SIGNOR; PMID 34199813]
- UBA52+UBE2D1 complex activates TRAF6 [SIGNOR; PMID 34199813]
- UBA52+UBE2D2 complex activates TRAF6 [SIGNOR; PMID 34199813]
- UBA52+UBE2D3 complex activates TRAF6 [SIGNOR; PMID 34199813]
- UBA52+UBE2D4 complex activates TRAF6 [SIGNOR; PMID 34199813]
- UBA52+UBE2E1 complex activates TRAF6 [SIGNOR; PMID 34199813]
- UBA52+UBE2E2 complex activates TRAF6 [SIGNOR; PMID 34199813]
- UBA52+UBE2E3 complex activates TRAF6 [SIGNOR; PMID 34199813]
- UBA52+UBE2G1 complex activates TRAF6 [SIGNOR; PMID 34199813]
- UBA52+UBE2G2 complex activates TRAF6 [SIGNOR; PMID 34199813]
- UBA52+UBE2H complex activates TRAF6 [SIGNOR; PMID 34199813]
- UBA52+UBE2I complex activates TRAF6 [SIGNOR; PMID 34199813]
- UBA52+UBE2J1 complex activates TRAF6 [SIGNOR; PMID 34199813]
- UBA52+UBE2J2 complex activates TRAF6 [SIGNOR; PMID 34199813]
- UBA52+UBE2K complex activates TRAF6 [SIGNOR; PMID 34199813]
- UBA52+UBE2L3 complex activates TRAF6 [SIGNOR; PMID 34199813]
- UBA52+UBE2L5 complex activates TRAF6 [SIGNOR; PMID 34199813]
- UBA52+UBE2L6 complex activates TRAF6 [SIGNOR; PMID 34199813]
- UBA52+UBE2M complex activates TRAF6 [SIGNOR; PMID 34199813]
- UBA52+UBE2N complex activates TRAF6 [SIGNOR; PMID 34199813]
- UBA52+UBE2NL complex activates TRAF6 [SIGNOR; PMID 34199813]
- UBA52+UBE2Q1 complex activates TRAF6 [SIGNOR; PMID 34199813]
- UBA52+UBE2Q2 complex activates TRAF6 [SIGNOR; PMID 34199813]
- UBA52+UBE2R2 complex activates TRAF6 [SIGNOR; PMID 34199813]
- UBA52+UBE2S complex activates TRAF6 [SIGNOR; PMID 34199813]
- UBA52+UBE2T complex activates TRAF6 [SIGNOR; PMID 34199813]
- UBA52+UBE2U complex activates TRAF6 [SIGNOR; PMID 34199813]
- UBA52+UBE2V1 complex activates TRAF6 [SIGNOR; PMID 34199813]
- UBA52+UBE2V2 complex activates TRAF6 [SIGNOR; PMID 34199813]
- UBA52+UBE2W complex activates TRAF6 [SIGNOR; PMID 34199813]
- UBA52+UBE2Z complex activates TRAF6 [SIGNOR; PMID 34199813]
- UBB+UBE2A complex activates TRAF6 [SIGNOR; PMID 34199813]
- UBB+UBE2B complex activates TRAF6 [SIGNOR; PMID 34199813]
- UBB+UBE2C complex activates TRAF6 [SIGNOR; PMID 34199813]
- UBB+UBE2D1 complex activates TRAF6 [SIGNOR; PMID 34199813]
- UBB+UBE2D2 complex activates TRAF6 [SIGNOR; PMID 34199813]
- UBB+UBE2D3 complex activates TRAF6 [SIGNOR; PMID 34199813]
- UBB+UBE2D4 complex activates TRAF6 [SIGNOR; PMID 34199813]
- UBB+UBE2E1 complex activates TRAF6 [SIGNOR; PMID 34199813]
- UBB+UBE2E2 complex activates TRAF6 [SIGNOR; PMID 34199813]
- UBB+UBE2E3 complex activates TRAF6 [SIGNOR; PMID 34199813]
- UBB+UBE2G1 complex activates TRAF6 [SIGNOR; PMID 34199813]
- UBB+UBE2G2 complex activates TRAF6 [SIGNOR; PMID 34199813]
- UBB+UBE2H complex activates TRAF6 [SIGNOR; PMID 34199813]
- UBB+UBE2I complex activates TRAF6 [SIGNOR; PMID 34199813]
- UBB+UBE2J1 complex activates TRAF6 [SIGNOR; PMID 34199813]
- UBB+UBE2J2 complex activates TRAF6 [SIGNOR; PMID 34199813]
- UBB+UBE2K complex activates TRAF6 [SIGNOR; PMID 34199813]
- UBB+UBE2L3 complex activates TRAF6 [SIGNOR; PMID 34199813]
- UBB+UBE2L5 complex activates TRAF6 [SIGNOR; PMID 34199813]
- UBB+UBE2L6 complex activates TRAF6 [SIGNOR; PMID 34199813]
- UBB+UBE2M complex activates TRAF6 [SIGNOR; PMID 34199813]
- UBB+UBE2N complex activates TRAF6 [SIGNOR; PMID 34199813]
- UBB+UBE2NL complex activates TRAF6 [SIGNOR; PMID 34199813]
- UBB+UBE2Q1 complex activates TRAF6 [SIGNOR; PMID 34199813]
- UBB+UBE2Q2 complex activates TRAF6 [SIGNOR; PMID 34199813]
- UBB+UBE2R2 complex activates TRAF6 [SIGNOR; PMID 34199813]
- UBB+UBE2S complex activates TRAF6 [SIGNOR; PMID 34199813]
- UBB+UBE2T complex activates TRAF6 [SIGNOR; PMID 34199813]
- UBB+UBE2U complex activates TRAF6 [SIGNOR; PMID 34199813]
- UBB+UBE2V1 complex activates TRAF6 [SIGNOR; PMID 34199813]
- UBB+UBE2V2 complex activates TRAF6 [SIGNOR; PMID 34199813]
- UBB+UBE2W complex activates TRAF6 [SIGNOR; PMID 34199813]
- UBB+UBE2Z complex activates TRAF6 [SIGNOR; PMID 34199813]
- UBC+UBE2A complex activates TRAF6 [SIGNOR; PMID 34199813]
- UBC+UBE2B complex activates TRAF6 [SIGNOR; PMID 34199813]
- UBC+UBE2C complex activates TRAF6 [SIGNOR; PMID 34199813]
- UBC+UBE2D1 complex activates TRAF6 [SIGNOR; PMID 34199813]
- UBC+UBE2D2 complex activates TRAF6 [SIGNOR; PMID 34199813]
- UBC+UBE2D3 complex activates TRAF6 [SIGNOR; PMID 34199813]
- UBC+UBE2D4 complex activates TRAF6 [SIGNOR; PMID 34199813]
- UBC+UBE2E1 complex activates TRAF6 [SIGNOR; PMID 34199813]
- UBC+UBE2E2 complex activates TRAF6 [SIGNOR; PMID 34199813]
- UBC+UBE2E3 complex activates TRAF6 [SIGNOR; PMID 34199813]
- UBC+UBE2G1 complex activates TRAF6 [SIGNOR; PMID 34199813]
- UBC+UBE2G2 complex activates TRAF6 [SIGNOR; PMID 34199813]
- UBC+UBE2H complex activates TRAF6 [SIGNOR; PMID 34199813]
- UBC+UBE2I complex activates TRAF6 [SIGNOR; PMID 34199813]
- UBC+UBE2J1 complex activates TRAF6 [SIGNOR; PMID 34199813]
- UBC+UBE2J2 complex activates TRAF6 [SIGNOR; PMID 34199813]
- UBC+UBE2K complex activates TRAF6 [SIGNOR; PMID 34199813]
- UBC+UBE2L3 complex activates TRAF6 [SIGNOR; PMID 34199813]
- UBC+UBE2L5 complex activates TRAF6 [SIGNOR; PMID 34199813]
- UBC+UBE2L6 complex activates TRAF6 [SIGNOR; PMID 34199813]
- UBC+UBE2M complex activates TRAF6 [SIGNOR; PMID 34199813]
- UBC+UBE2N complex activates TRAF6 [SIGNOR; PMID 34199813]
- UBC+UBE2NL complex activates TRAF6 [SIGNOR; PMID 34199813]
- UBC+UBE2Q1 complex activates TRAF6 [SIGNOR; PMID 34199813]
- UBC+UBE2Q2 complex activates TRAF6 [SIGNOR; PMID 34199813]
- UBC+UBE2R2 complex activates TRAF6 [SIGNOR; PMID 34199813]
- UBC+UBE2S complex activates TRAF6 [SIGNOR; PMID 34199813]
- UBC+UBE2T complex activates TRAF6 [SIGNOR; PMID 34199813]
- UBC+UBE2U complex activates TRAF6 [SIGNOR; PMID 34199813]
- UBC+UBE2V1 complex activates TRAF6 [SIGNOR; PMID 34199813]
- UBC+UBE2V2 complex activates TRAF6 [SIGNOR; PMID 34199813]
- UBC+UBE2W complex activates TRAF6 [SIGNOR; PMID 34199813]
- UBC+UBE2Z complex activates TRAF6 [SIGNOR; PMID 34199813]
- Signalling regulators without a cited paper, each inhibits TRAF6: ADAM17, APH1A, APH1B, NCSTN, PSENEN [Wang]; AGFG1, DCAF1, RPAIN, SLC25A32, USP21, USP25 [KEGG]
- Signalling regulators without a cited paper, each activates TRAF6: CD14, EIF2AK2, HSPB1, IL1A, IL1B, IL1RAP, LY96, NFKB1, NFKB2, RELA, SDCBP, TLR2, TLR6, TLR7, TLR9 [Wang]; IRAK1+IRAK4 [KEGG-MEDICUS]; TLR4, UBA7 [Cui2007, Wang]
- FOXO1 (Forkhead box protein O1) induces transcription of TRAF6 [TFactS; PMID 15632117]
- RUNX3 (Runt-related transcription factor 3) induces transcription of TRAF6 [SIGNOR, TRRUST, DoRothEA confidence D; PMID 17956589]
- STAT1 (Signal transducer and activator of transcription 1-alpha/beta) induces transcription of TRAF6 [ExTRI, NTNU.Curated, PAZAR, DoRothEA confidence D; PMID 21527253]
- hsa-miR-146;hsa-miR-146a targets the mRNA of TRAF6 [miRTarBase, ncRDeathDB; PMID 16885212, 18504431, 19898489, 19918258, 20061417, 20110513, 20375304, 20542134, 21178010, 22593544, 23685241, 24107356, 25889446, 27904767, 32226532, 32328683, 33459883, 33897883, 35240920, 35777802, 36175984, 37391426, 25505246, 25712342]
- hsa-miR-146a-3p targets the mRNA of TRAF6 [miRTarBase, ncRDeathDB; PMID 32117283, 25505246, 25712342]
- hsa-miR-146b-5p targets the mRNA of TRAF6 [miRTarBase; PMID 16885212, 26320176, 33897883]
- hsa-miR-125a targets the mRNA of TRAF6 [miRTarBase; PMID 24360988]
- hsa-miR-140-3p targets the mRNA of TRAF6 [miRTarBase; PMID 31882548]
- hsa-miR-23a* targets the mRNA of TRAF6 [ncRDeathDB; PMID 24316060]
- hsa-miR-23a-3p targets the mRNA of TRAF6 [ncRDeathDB; PMID 24316060]
- hsa-miR-590-3p targets the mRNA of TRAF6 [miRTarBase; PMID 32123831]
- Phosphorylation at Ser46 by RPS6KA3 [REACH, SIGNOR, Sparser; PMID 29563609, 30140268]
- Phosphorylation at Tyr68 by SRC [SIGNOR; PMID 37977223]
- Phosphorylation at Thr266 by GSK3B [PhosphoSite, REACH, SIGNOR; PMID 30806153]
- Phosphorylation at Tyr288 by SRC [SIGNOR; PMID 37977223]
- Phosphorylation at Tyr326 by SRC [SIGNOR; PMID 37977223]
- Phosphorylation at Tyr353 by SRC [SIGNOR; PMID 37977223]
- Phosphorylation at Tyr381 by SRC [SIGNOR; PMID 37977223]
- Phosphorylation at Tyr473 by SRC [SIGNOR; PMID 37977223]
- Binding partners, no direction known: ARRB1 [HINT, InnateDB, SPIKE; PMID 16378096, 19879840]; ARRB2 [HINT, InnateDB; PMID 16378096, 19955404]; ATP6V1E1 [HPRD, NetPath; PMID 16196101]; BCL10 [InnateDB, Wang; PMID 16920630]; BIRC3 [HINT, InnateDB; PMID 20097753, 23524849, 24464131]; CARD11 [InnateDB, Wang; PMID 18625728]; CASP8 [BioGRID, HINT, InnateDB, Lit-BM-17, SPIKE, Wang; PMID 35615533, 16436380, 16920630, 30979779, 27810922]; CAV1 [HPRD, InnateDB; PMID 14665433]; CBL [HINT, HPRD, InnateDB, NetPath; PMID 11406619, 31123462]; CD40 [BioGRID, Cui2007, ELM, HINT, HPRD, InnateDB, KEGG, LMPID, Lit-BM-17, SPIKE, Wang; PMID 12140561, 10318845, 10748240, 12637493, 16260598, 17332487, 20449947, 20676093, 24812060, 9384571, 9718306, 9990007, 10075662, 10411888, 12220533, 20614026, 21041727, 15485859, 16189514]; CYCS [Lit-BM-17, SPIKE; PMID 17353931, 25241761, 17145710]; DYNC2I2 [InnateDB, Lit-BM-17; PMID 19521662]; EDA2R [ELM, HINT, HPRD, InnateDB, IntAct, SPIKE; PMID 12270937, 12060722, 15280356, 33961781, 17145710]; EDARADD [HINT, KEGG; PMID 22924441]; FADD [Cui2007, Wang]; HSPA5 [NetPath, SPIKE; PMID 16196101, 14743216, 17145710]; HSPA8 [NetPath, SPIKE; PMID 16196101, 14743216, 17145710]; KCNQ1 [CancerCellMap, HPRD, InnateDB, NetPath, SPIKE, Wang; PMID 14743216, 17145710]; MAP3K11 [BioGRID, HINT, InnateDB; PMID 19586614, 19918265, 23172226]; MAVS [BioGRID, ELM, HINT, HPRD, InnateDB, IntAct, KEGG, Lit-BM-17, Wang; PMID 38572974, 16153868, 26385923, 18207245, 19479062, 19546225, 20080758, 21903422, 22844514, 22908223, 23545497, 26221961]; NGFR [HINT, HPRD, InnateDB, KEGG, Wang; PMID 11244088, 14960584, 10514511, 9915784]; OTUD7B [HPRD, SPIKE; PMID 11463333, 9928991, 17145710]; PELI1 [HINT, InnateDB, NetPath, SPIKE, Wang; PMID 12496252, 12804775, 16951688, 17145710]; PIK3R1 [NetPath, Wang; PMID 11406619]; PIK3R2 [NetPath, Wang; PMID 11406619]; PPP4C [HPRD, Lit-BM-17; PMID 18634786]; PRMT1 [InnateDB, SPIKE; PMID 26221041, 17145710, 17353931]; PSMA1 [HINT, SPIKE; PMID 14743216, 17353931, 17145710]; PSMB5 [CancerCellMap, HINT, HPRD, InnateDB, NetPath, SPIKE, Wang; PMID 14743216, 17353931, 17145710]; PSMC1 [CancerCellMap, HINT, HPRD, InnateDB, NetPath, SPIKE, Wang; PMID 14743216, 17353931, 17145710]
- Binding partners, no direction known: PSMC2 [CancerCellMap, HPRD, InnateDB, NetPath, SPIKE, Wang; PMID 14743216, 17145710]; PSMC3 [CancerCellMap, HPRD, InnateDB, NetPath, SPIKE, Wang; PMID 14743216, 17145710]; PSMC5 [HINT, IntAct, SPIKE; PMID 14743216, 17353931, 33961781, 17145710]; PSMD1 [CancerCellMap, HPRD, InnateDB, NetPath, SPIKE, Wang; PMID 14743216, 17145710]; PSMD12 [CancerCellMap, HINT, HPRD, InnateDB, NetPath, SPIKE, Wang; PMID 14743216, 17353931, 17145710]; PSMD13 [CancerCellMap, HINT, HPRD, InnateDB, NetPath, SPIKE, Wang; PMID 14743216, 17353931, 17145710]; PSMD2 [HINT, SPIKE; PMID 14743216, 17353931, 17145710]; PSMD3 [CancerCellMap, InnateDB, NetPath, SPIKE, Wang; PMID 14743216, 17145710]; PSMD6 [CancerCellMap, HINT, HPRD, NetPath, SPIKE; PMID 14743216, 17353931, 17145710]; PSMD7 [CancerCellMap, HINT, HPRD, InnateDB, NetPath, SPIKE, Wang; PMID 14743216, 17353931, 17145710]; PTPN6 [HPRD, NetPath; PMID 14500659]; RANBP9 [ELM, Lit-BM-17; PMID 21805090, 24103590]; RCN2 [HINT, SPIKE; PMID 14743216, 17353931, 17145710]; RPS27A [DIP, HINT, SPIKE; PMID 19091944, 19675569, 26068852, 14743216, 28024152]; SIGIRR [HINT, HPRD, InnateDB; PMID 12925853, 15866876]; SPHK1 [HPRD, InnateDB, SPIKE; PMID 17124500, 24464131]; TANK [HINT, InnateDB; PMID 19479062, 25861989]; TAX1BP1 [HINT, HPRD, InnateDB, IntAct, Lit-BM-17, SPIKE; PMID 10920205, 17703191, 18239685, 18246070, 21988832]; TBK1 [HINT, InnateDB; PMID 19479062, 29125880]; TIFA [BioGRID, ELM, HINT, HPRD, InnateDB, IntAct, Macrophage, SPIKE; PMID 36965415, 30378729, 12566447, 26068852, 27107012, 14751757, 16023795, 10920205]; TNFRSF13B [HINT, HPRD, InnateDB, Lit-BM-17; PMID 10880535, 20676093]; TRADD [Cui2007, Wang]; TRAF1 [HINT, HuRI, InnateDB, IntAct, NetPath; PMID 33961781, 9718306, 21516116, 21988832, 25416956, 27107012, 32296183, 10635328]; TRAF2 [HINT, HPRD, HuRI, InnateDB, IntAct, Lit-BM-17, SPIKE; PMID 16260598, 21782231, 33961781, 9500555, 9718306, 16189514, 21903422, 21516116, 25416956, 32296183, 16713569]; TRAF3 [Cui2007, InnateDB, NetPath, Wang; PMID 9718306, 10635328]; TRAF4 [HPRD, InnateDB, Lit-BM-17; PMID 16052631, 25241761]; TRAF5 [HINT, HuRI, InnateDB, IntAct; PMID 29176576, 33539883, 9718306, 21516116, 22493164, 25416956, 27107012, 32296183]; TRAFD1 [HPRD, SPIKE; PMID 16221674]; TRIM37 [BioGRID, HINT, HPRD, InnateDB, SPIKE; PMID 33839419, 11279055, 30254148, 16713569]; UBA52 [DIP, HINT; PMID 19091944, 19675569, 26068852]
- Binding partners, no direction known: UBB [DIP, HPRD, SPIKE; PMID 19091944, 19675569, 26068852, 15125833, 16189514]; UBC [DIP, HINT, IntAct, SPIKE; PMID 19091944, 19675569, 26068852, 14743216, 15125833, 15327770, 17703191, 18239685, 19465916, 19820695, 22029577, 25494483, 29176576, 29537486, 30355448]; UBE2D1 [Lit-BM-17, SPIKE; PMID 19549727]; UBE2D2 [HINT, HuRI, IntAct, Lit-BM-17, SPIKE; PMID 29326975, 29643511, 19549727, 32296183]; UBE2D3 [HINT, IntAct, Lit-BM-17, SPIKE; PMID 17353931, 17709375, 19675569, 25527291, 19549727, 17145710]; UBE2L3 [HINT, SPIKE; PMID 15953362, 16246731, 17353931, 29643511, 17145710]; UBE2N+UBE2V1 [SPIKE; PMID 19775907]; UCHL1 [HINT, IntAct, SPIKE; PMID 17353931, 32814053, 17145710]; USP4 [HINT, InnateDB; PMID 22029577, 22262844]; USP7 [HINT, HPRD, InnateDB, SPIKE; PMID 11279055, 18952891, 20622874, 16713569]; VCP [HINT, SPIKE; PMID 14743216, 17353931, 17145710]; VPS52 [HuRI, IntAct; PMID 25416956, 32296183]; XIAP [HINT, HPRD, InnateDB, Lit-BM-17, SPIKE; PMID 12048196, 22493164, 25241761, 16189514]; YES1 [HuRI, IntAct; PMID 25416956, 32296183]; YOD1 [HINT, HuRI; PMID 28244869]; ZFAND5 [CancerCellMap, HPRD, NetPath; PMID 14754897]; ZMYND11 [HINT, HPRD, InnateDB, SPIKE; PMID 16382137, 20138174]; ZNF274 [KEGG, Wang]; ZNF675 [HPRD, Lit-BM-17, SPIKE; PMID 11751921, 17145710]; ZRANB1 [HINT, HPRD, HuRI, IntAct, SPIKE; PMID 11463333, 20622874, 32296183, 17145710]

Intercellular roles and location: intracellular
SIGNOR pathways: COVID-19 Causal Network; EBV infection; IL1 Signaling ; Inflammosome Activation; Innate Immune Response; NF-KB Canonical; P38 Signaling; SARS-CoV INFLAMMATORY RESPONSE; SARS-CoV MAPK PERTURBATION; TGF-beta Signaling; Toll like receptors
NetPath pathways: Brain-derived neurotrophic factor (BDNF); Interleukin-1 (IL-1); Receptor activator of nuclear factor kappa-B ligand (RANKL); T Cell Receptor (TCR); Transforming growth factor beta (TGF-beta) receptor; Tumor necrosis factor (TNF) alpha
SignaLink pathways: Innate immune pathways; JAK/STAT; Receptor tyrosine kinase; TGF; Toll-like receptor